KLF10 (KLF transcription factor 10)
Homo sapiens, TRRUST v2

Content: regulatory links found by sentence-based text mining and checked by hand

Activated targets (4):
- CDKN1A (cyclin dependent kinase inhibitor 1A): PMID 12173049
- ITGAD (integrin subunit alpha D): PMID 15087465
- PTGS1 (prostaglandin-endoperoxide synthase 1): PMID 23178857
- SERPINE1 (serpin family E member 1): PMID 12173049

Repressed targets (3):
- STMN1 (stathmin 1): PMID 18930345
- FGFR1 (fibroblast growth factor receptor 1): PMID 23569208
- EGFR (epidermal growth factor receptor): PMID 22025675
